# Topotecan
KEGG compound C11158

Properties
  Formula: C23H23N3O5
  Exact mass: 421.1638
  Mol weight: 421.44

Pathways
  Bile secretion (map04976)

Comment
  Same as: D08618

Cross-references
  CAS: 123948-87-8
  PubChem: 13340
  PDB-CCD: TTC[PDBj]
  NIKKAJI: J362.027A
